Liebal2012 - B.subtilis sigB proteolysis model (BioModels BIOMD0000000460)

Organism: Bacillus subtilis
Publication: PMID 22511268

Liebal2012 - B.subtilis sigB proteolysis model
An important transcription factor of B.subsilis is sigma B . Liebal et al. (2012) have performed experiments in B.subtilis wild type and mutant straits to test and validate a mathematical model of the dynamics of sigma B activity. The following three models were constructed and their ability to fit the experimental data were tested. 1) Transcription inhibition model (MODEL1212180000), 2) sigma B proteolysis model (MODEL1302080000) and 3) Post-transcriptional instability model (MODEL1302080001). This model corresponds to the sigma B proteolysis model (MODEL1302080000).
This model is described in the article:
Proteolysis of beta-galactosidase following SigmaB activation in Bacillus subtilis.
Liebal UW, Sappa PK, Millat T, Steil L, Homuth G, Völker U, Wolkenhauer O.
2012 Jun;8(6):1806-14.
Abstract:
In Bacillus subtilis the σ(B) mediated general stress response provides protection against various environmental and energy related stress conditions. To better understand the general stress response, we need to explore the mechanism by which the components interact. Here, we performed experiments in B. subtilis wild type and mutant strains to test and validate a mathematical model of the dynamics of σ(B) activity. In the mutant strain BSA115, σ(B) transcription is inducible by the addition of IPTG and negative control of σ(B) activity by the anti-sigma factor RsbW is absent. In contrast to our expectations of a continuous β-galactosidase activity from a ctc::lacZ fusion, we observed a transient activity in the mutant. To explain this experimental finding, we constructed mathematical models reflecting different hypotheses regarding the regulation of σ(B) and β-galactosidase dynamics. Only the model assuming instability of either ctc::lacZ mRNA or β-galactosidase protein is able to reproduce the experiments in silico. Subsequent Northern blot experiments revealed stable high-level ctc::lacZ mRNA concentrations after the induction of the σ(B) response. Therefore, we conclude that protein instability following σ(B) activation is the most likely explanation for the experimental observations. Our results thus support the idea that B. subtilis increases the cytoplasmic proteolytic degradation to adapt the proteome in face of environmental challenges following activation of the general stress response. The findings also have practical implications for the analysis of stress response dynamics using lacZ reporter gene fusions, a frequently used strategy for the σ(B) response.
Figure 3a of the reference article has been reproduced. beta-galactosidase (lacz in model) activity at different concentrations of IPTG (100M, 200M and 1000M) has been reproduced. SED-ML (Simulation Experiment Description Markup Language) file is available for this model (see curation tab).

Compartments: compartment (size 1) GO:0005623

Species
- IPTG: initial 100; fixed; CHEBI:61448
- sigb: initial 0; InterPro IPR006288
- lacz: initial 0; GO:0015925
- x: initial 0; CHEBI:35222

Reactions
1. v1: IPTG <=> sigb
   modifiers: x (lowers the rate), IPTG, sigb
   rate = IPTG * kbs - sigb * (kbd + kbx * x)
   GO:0009058, GO:0006508
2. v2: sigb <=> lacz
   modifiers: lacz, sigb
   rate = -kzd * lacz + kzs * sigb
   GO:0009058, GO:0006508
3. v3: sigb <=> x
   modifiers: sigb, x
   rate = kxs * sigb - kxd * x
   GO:0009058, GO:0006508

Parameters
kbd = 5.8e-09; kbs = 100; kbx = 8.4e-05; kxd = 1.2e-13; kxs = 2e-06; kzd = 0.052; kzs = 1.7e-06